AP5B1 (Homo sapiens): relations recorded in Comparative Toxicogenomics Database
Gene-to-gene relations here were derived automatically, often by joining two papers through a shared chemical. They need not mean that one gene acts on the other.

AP5B1 has its expression controlled by INS [PMID 28628672].
AP5B1 is affected by 3-isobutyl-1-methyl-7H-xanthine [PMID 28628672]; 4,4'-sulfonyldiphenol [PMID 28628672]; acrylamide [PMID 32763439]; all-trans-retinoic acid [PMID 33167477]; benzo[a]pyrene [PMID 27901495]; bisphenol F [PMID 28628672]; butanal [PMID 26079696]; cadmium dichloride [PMID 26472689]; dexamethasone [PMID 28628672]; indometacin [PMID 28628672]; ozone [PMID 35430440]; urethane [PMID 28818685]; valproic acid [PMID 29154799].